Reaction: H(+) (MNXM1) + cytidine 2'-phosphate (MNXM726773) = 2',3'-cyclophospho-CMP (MNXM3148) + H2O (WATER)
Mass and charge balanced.
Compounds:
- H(+) (MNXM1; mnx:PROTON), H, charge 1, SMILES [H+]
- cytidine 2'-phosphate (MNXM726773; chebi:77766), C9H12N3O8P, charge -2, SMILES NC1=NC(=O)N([C@@H]2O[C@H](CO)[C@@H](O)[C@H]2OP(=O)([O-])[O-])C=C1
- 2',3'-cyclophospho-CMP (MNXM3148; chebi:60877), C9H11N3O7P, charge -1, SMILES NC1=NC(=O)N([C@@H]2O[C@H](CO)[C@H]3OP(=O)([O-])O[C@H]32)C=C1
- H2O (WATER; mnx:WATER), H2O, charge 0, SMILES [H]O[H]

The same reaction in each source database:
- MetaCyc: cytidine 2',3'-cyclic monophosphate + H2O => H+ + cytidine 2'-monophosphate
- Rhea: 2',3'-cyclophospho-CMP + H2O = cytidine 2'-phosphate + H(+)
- SABIO-RK: H2O + 2',3'-Cyclic CMP = Cytidine 2'-phosphate
- ModelSEED: H2O + 2',3'-Cyclic CMP = H+ + 2'-Cytidylic acid

Names: RXN-12059.c; 2',3'-cyclic-nucleotide 3'-phosphodiesterase
EC numbers: 3.1.4.37 (2',3'-cyclic-nucleotide 3'-phosphodiesterase)
Source identifiers: MetaCyc RXN-12059, Rhea 41956, SABIO-RK 12075, ModelSEED rxn17867
MetaNetX MNXR117326
